Enzyme: Transferred to 1.5.98.1
EC 1.5.99.9
Class: Oxidoreductases > Acting on the CH-NH group of donors > With unknown physiological acceptors

## Comment
  Transferred entry: methylenetetrahydromethanopterin dehydrogenase. As the acceptor is known the enzyme has been transferred to EC 1.5.98.1, methylenetetrahydromethanopterin dehydrogenase

## History
  EC 1.5.99.9 created 1989, modified 2004, deleted 2014
